Pathway: Cofactor metabolism
Organism: Sus scrofa (Pig)

Class: Cofactor metabolism

Member: Nicotinamide N-methyltransferase, gene NNMT, UniProt Q06AV1, EC 2.1.1.1
  nicotinamide + S-adenosyl-L-methionine => 1-methylnicotinamide + S-adenosyl-L-homocysteine [RHEA:23884]
  Location: Cytoplasm
  Evidence for the pathway: by similarity
